Siplizumab (USAN/INN)
KEGG drug D05847

[Properties]
- Type: Monoclonal antibody

[Efficacy]
- Immunosuppressant, Anti-CD2 antibody

[Targets]
- CD2

[Pathways of the targets]
- Cell adhesion molecule (CAM) interaction (hsa04514)
- Hematopoietic cell lineage (hsa04640)

[Classification]
- Target-based classification of drugs > Cell surface molecules and ligands > Cell adhesion molecules: Ig superfamiy > CD2 family > CD2

[Comment]
- Treatment of auto-immune diseases / immune disorders

[Cross-references]
- CAS: 288392-69-8
- PubChem: 47207508
- J-GLOBAL: J2.415.693A
